# Guanabenz (USAN/INN)
KEGG drug D04375

[Properties]
* Formula: C8H8Cl2N4
* Exact mass: 230.0126
* Mol weight: 231.08

[Efficacy]
* Antihypertensive, alpha2-Adrenergic receptor agonist

[Targets]
* ADRA2

[Pathways of the targets]
* Neuroactive ligand-receptor interaction (hsa04080)

[Class]
* Cardiovascular agent
* DG01738  Centrally-acting antiadrenergic
* DG03231  Antihypertensive

[Classification]
* Drug groups > Cardiovascular agent > DG01738  Centrally-acting antiadrenergic > DG01230  Guanabenz
* Drug groups > Cardiovascular agent > DG03231  Antihypertensive > DG01230  Guanabenz
* Target-based classification of drugs > G Protein-coupled receptors > Rhodopsin family > Adrenaline > ADRA2

[Comment]
* Guanidine derivative
* Same as: C07034
* Chemical structure group: DG01230
* Product (DG01230): D00605<JP>

[Cross-references]
* CAS: 5051-62-7
* PubChem: 47206274
* LigandBox: D04375
* NIKKAJI: J9.632F
